Signed pathway graph from BioCarta. Organism: Homo sapiens.

CARM1 activates or gives rise to (+) p300/CBP
p300/CBP activates or gives rise to (+) p300/CBP
MEF2C activates or gives rise to (+) Steroid receptor activated factors
TF2A/TAFs/TBP/TF2F/TF2H/RNA Pol II/TF2E activates or gives rise to (+) Steroid receptor activated factors
estrogen activates or gives rise to (+) estrogen
Estrogen/ER alpha is a complex of ESR1, estrogen
Estrogen/Estrogen/ER alpha/ER alpha is a complex of Estrogen/ER alpha
Estrogen/Estrogen/ER alpha/ER alpha activates or gives rise to (+) Estrogen/Estrogen/ER alpha/ER alpha
Estrogen/ER alpha/Estrogen/ER alpha/GRIP1/CARM1/p300(Me)/CBP(Me) is a complex of Estrogen receptor inhibitors, Estrogen receptor activators, p300/CBP, CARM1, GRIP1, Estrogen/Estrogen/ER alpha/ER alpha
Estrogen/ER alpha/Estrogen/ER alpha/GRIP1/CARM1/p300(Me)/CBP(Me) activates or gives rise to (+) Steroid receptor activated factors
Estrogen/ER alpha/Estrogen/ER alpha/GRIP1/CARM1/p300(Me)/CBP(Me) promotes (+) histone methylation (process); histone acetylation (process)
Estrogen/ER alpha/Estrogen/ER alpha/GRIP1/CARM1/p300(Me) is a complex of Estrogen/ER alpha/Estrogen/ER alpha/GRIP1/CARM1/p300(Me)/CBP(Me)
CREBBP is released or formed from Estrogen/ER alpha/Estrogen/ER alpha/GRIP1/CARM1/p300(Me)/CBP(Me)
CREBBP activates or gives rise to (+) CREBBP

Genes (6): CARM1, CREBBP, ESR1, GRIP1, MEF2C, TBP

Pathway: carm1 and regulation of the estrogen receptor